Benzoyl acetate (cpd04386) in ModelSEED biochemistry

formula C9H7O3, charge -1, mass 163.0; SMILES O=C([O-])CC(=O)c1ccccc1; InChIKey HXUIDZOMTRMIOE-UHFFFAOYSA-M

Synonyms: 3-Oxo-3-phenylpropanoate; 3-Oxo-3-phenylpropionate; 3-Oxo-3-phenylpropionic acid; 3-oxo-3-phenylpropanoate; Benzoylacetate; benzoyl-acetate

KEGG C07114; MetaCyc BENZOYL-ACETATE; ChEBI 22731

Formed in:
- C07114 [outside] <=> Benzoyl acetate [inside] (rxn33792)
- H2O + 2 ATP + H2CO3 + Acetophenone <=> 2 ADP + 2 Phosphate + 2 H+ + Benzoyl acetate (rxn39499, EC 6.4.1.8)
- 2-Oxoglutarate + D-beta-Phenylalanine <=> L-Glutamate + Benzoyl acetate (rxn52444)
- Pyruvate + D-beta-Phenylalanine <=> L-Alanine + Benzoyl acetate (rxn52445)
Consumed in:
- ATP + CoA + Benzoyl acetate <=> PPi + AMP + Benzoyl acetyl-CoA (rxn03752, EC 6.2.1.-)
- H+ + Benzoyl acetate => CO2 + Acetophenone (rxn03753, EC 6.4.1.-, 6.4.1.8)
- ATP + CoA + Benzoyl acetate => ADP + PPi + AMP + Benzoyl acetyl-CoA (rxn31703, EC 6.2.1.-)